Text mining of the figure suggests these Homo sapiens genes: TXNIP, TBC1D1, PFKFB3, HNF4A, TSC1, TSC2, MTOR, ATG14, CRY1

Caption: The vital role of the AMPK signaling pathway in cellular progress. This pathway integrates various signaling factors to govern diverse and essential cellular processes, encompassing cytoskeletal signaling, acute metabolic regulation, transcriptional control of metabolism, as well as protein metabolism and autophagy. (Created in BioRender. Gu, X. (2025) https://BioRender.com/z08y439)
Paper: Overview of host-directed antiviral targets for future research and drug development. Xiaoxia Gu, et al. Acta Pharm Sin B. 2025 Apr;15(4). PMC12138082, F8
Pathway figure: Vital role of the AMPK signaling pathway in cellular progress
